Pathway figure: Ceramide synthase-6 confers resistance to chemotherapy by binding to CD95/Fas in T-cell acute lymphoblastic leukemia
Paper: Ceramide synthase-6 confers resistance to chemotherapy by binding to CD95/Fas in T-cell acute lymphoblastic leukemia. Dattesh Verlekar, et al. Cell Death Dis. 2018 Sep;9(9):925. PMC6133972, F7
Candidate Mus musculus genes, from OCR of the figure and alias matching: Cers6, Fadd, Fasl, Fas

Caption: Proposed mechanism of CERS6-mediated resistance to chemotherapy via extrinsic pathway of apoptosis. Left: FasL binds to Fas and recruits FADD to form DISC complex which activates caspase-8 to induce apoptosis upon drug treatment. Right: CERS6 bound to Fas inhibits the formation of DISC complex and inhibits extrinsic apoptosis, and thus it inhibits downstream activation of apoptosis upon drug treatment, resulting in resistance
